4alpha-hydroxymethyl-5alpha-cholest-7-en-3beta-ol (cpd38753) in ModelSEED biochemistry

formula C28H48O2, charge 0; SMILES CC(C)CCC[C@@H](C)[C@H]1CC[C@H]2C3=CC[C@H]4[C@H](CO)[C@@H](O)CC[C@]4(C)[C@H]3CC[C@]12C; InChIKey IHCCUGWTVWSKGF-LVSAPHKCSA-N

Synonyms: 4alpha-(hydroxymethyl)-5alpha-cholest-7-en-3beta-ol; 4alpha-hydroxymethyl-5alpha-7-cholesten-3beta-ol; 4alpha-hydroxymethyl-5alpha-cholest-7(8)-en-3beta-ol; 4alpha-methylhydroxy-5alpha-cholest-7-en-3beta-ol

MetaCyc CPD-22763; ChEBI 145941

Formed in:
- O2 + 2 H+ + Lophenol + 2 Fe(II)-[cytochrome b5] <=> H2O + 4alpha-hydroxymethyl-5alpha-cholest-7-en-3beta-ol + 2 Fe(III)-[cytochrome b5] (rxn55322)
- O2 + 2 H+ + Lophenol + 2 FERROCYTOCHROME-B5 <=> H2O + 2 FERRICYTOCHROME-B5 + 4alpha-hydroxymethyl-5alpha-cholest-7-en-3beta-ol (rxn59683)
Consumed in:
- O2 + 2 H+ + 4alpha-hydroxymethyl-5alpha-cholest-7-en-3beta-ol + 2 Fe(II)-[cytochrome b5] <=> 2 H2O + 4alpha-formyl-5alpha-cholest-7-en-3beta-ol + 2 Fe(III)-[cytochrome b5] (rxn55323)
- O2 + 2 H+ + 2 FERROCYTOCHROME-B5 + 4alpha-hydroxymethyl-5alpha-cholest-7-en-3beta-ol <=> 2 H2O + 2 FERRICYTOCHROME-B5 + 4alpha-formyl-5alpha-cholest-7-en-3beta-ol (rxn60447)